# PRKD2
Type: protein
Organism: Homo sapiens
Identifier: Q9BZL6
Protein name: Serine/threonine-protein kinase D2

Curated causal relations that act on it:
1. PKA (protein family: PRKACA, PRKACG, PRKACB) up-regulates the activity of PRKD2 by phosphorylation at Ser710 (GEKSFRRsVVGTPAY), Ser876 (QGLAERIsVL), Ser706 (ARIIGEKsFRRSVVG).
  Evidence (PMID 12058027): Our data demonstrate that gastrin-stimulated PKD2 activation involves a heterotrimeric G alpha(q) protein as well as the activation of phospholipase C. Furthermore, we show that PKD2 can be activated by classical and novel members of the protein kinase C (PKC) family such as PKC alpha, PKC epsilon, and PKC eta. The position of PKD2 phosphorylated at Ser876 and Ser706/Ser710 is indicated by anarrowhead.
2. PRKCA (Protein kinase C alpha type) up-regulates the activity of PRKD2 by phosphorylation at Ser710 (GEKSFRRsVVGTPAY), Ser706 (ARIIGEKsFRRSVVG), Ser876 (QGLAERIsVL).
  Evidence (PMID 12058027): Our data demonstrate that gastrin-stimulated PKD2 activation involves a heterotrimeric G alpha(q) protein as well as the activation of phospholipase C. Furthermore, we show that PKD2 can be activated by classical and novel members of the protein kinase C (PKC) family such as PKC alpha, PKC epsilon, and PKC eta. The position of PKD2 phosphorylated at Ser876 and Ser706/Ser710 is indicated by anarrowhead.
3. PRKCE (Protein kinase C epsilon type) up-regulates PRKD2 by phosphorylation at Ser710 (GEKSFRRsVVGTPAY), Ser876 (QGLAERIsVL), Ser706 (ARIIGEKsFRRSVVG).
  Evidence (PMID 12058027; Homo sapiens): In cells transfected with pkc? Or pkc? The phosphorylation of ser876 was markedly more pronounced than the phosphorylation of ser706/ser710 / the phosphorylation of ser706/ser710 in pkd2 reflects the activation of the kinase.
  Evidence (PMID 12058027; Homo sapiens): Furthermore, we show that pkd2 can be activated by classical and novel members of the protein kinase c (pkc) family such as pkc alpha, pkc epsilon, and pkc eta. These pkcs are activated by gastrin in ags-b cells. Thus, pkd2 is likely to be a novel downstream target of specific pkcs upon the stimulation of ags-b cells with gastrin.
4. PRKCE (Protein kinase C epsilon type) up-regulates the activity of PRKD2 by phosphorylation at Ser710 (GEKSFRRsVVGTPAY), Ser706 (ARIIGEKsFRRSVVG), Ser876 (QGLAERIsVL).
  Evidence (PMID 12058027): Our data demonstrate that gastrin-stimulated PKD2 activation involves a heterotrimeric G alpha(q) protein as well as the activation of phospholipase C. Furthermore, we show that PKD2 can be activated by classical and novel members of the protein kinase C (PKC) family such as PKC alpha, PKC epsilon, and PKC eta. The position of PKD2 phosphorylated at Ser876 and Ser706/Ser710 is indicated by anarrowhead.
5. PRKCH (Protein kinase C eta type) up-regulates PRKD2 by phosphorylation at Ser710 (GEKSFRRsVVGTPAY), Ser706 (ARIIGEKsFRRSVVG), Ser876 (QGLAERIsVL).
  Evidence (PMID 12058027; Homo sapiens): Thus, pkd2 is likely to be a novel downstream target of specific pkcs upon the stimulation of ags-b cells with gastrin. Our data suggest a two-step mechanism of activation of pkd2 via endogenously produced diacylglycerol and the activation of pkcs.
6. PRKCH (Protein kinase C eta type) up-regulates the activity of PRKD2 by phosphorylation at Ser710 (GEKSFRRsVVGTPAY), Ser706 (ARIIGEKsFRRSVVG), Ser876 (QGLAERIsVL).
  Evidence (PMID 12058027): Our data demonstrate that gastrin-stimulated PKD2 activation involves a heterotrimeric G alpha(q) protein as well as the activation of phospholipase C. Furthermore, we show that PKD2 can be activated by classical and novel members of the protein kinase C (PKC) family such as PKC alpha, PKC epsilon, and PKC eta. The position of PKD2 phosphorylated at Ser876 and Ser706/Ser710 is indicated by anarrowhead.
7. PRKD2 (Serine/threonine-protein kinase D2) up-regulates PRKD2 by phosphorylation at Ser876 (QGLAERIsVL).
  Evidence (PMID 11062248; Homo sapiens): The addition of phorbol 12,13-dibutyrate in the presence of dioleoylphosphatidylserine stimulated the autophosphorylation of pkd2 in a synergistic fashion.In addition, we could identify the c-terminal ser(876) residue as an in vivo phosphorylation site within pkd2. Phosphorylation of ser(876) of pkd2 correlated with the activation status of the kinase.